Signaling pathways involved in IL-4-induced DC-SIGN expression on THP-1 cells
Multiple Signaling Pathways Are Involved in the Interleukine-4 Regulated Expression of DC-SIGN in THP-1 Cell Line. Changzhong Jin, et al. J Biomed Biotechnol. 2012;2012:357060. PMC3363004, F6

Signaling pathways involved in IL-4-induced DC-SIGN expression on THP-1 cells. ERK signaling pathway plays a main role by transcription factor of Ets-1 to active DC-SIGN promoter. JAK-STAT and NF-κB signaling pathways are also involved, which may be induced by IL-4/IL-4R directly or by the interactions with ERK pathway indirectly.

Text mining of the figure suggests these Homo sapiens genes: PRKCE, PRKCB, NFKB2, PRKD3, PIK3R6, JAK3, RELA, PRKCZ, REL, AKT3, TYK2, JAK1, PRKCA, RAC1, PIK3CD, RAC3, PIK3R3, PRKCD, JAK2, AKT2, IRS2, PIK3CB, AKT1, PIK3CG, PRKCI, IL4, PIK3CA, PIK3R4, BRAF, RAC2, PRKCQ, RELB, PIK3R5, PRKCH, GRB2, KRAS, RHOG, PRKCG, MAPK3, NRAS, NFKB1, MAPK1, RAF1, CD209, ARAF, HRAS
